Relations of Homo sapiens aldehydo-N-acetyl-D-glucosamine in Recon X, through Pathway Commons
These relations were computed from reaction records, so a cited paper may support only one of the underlying steps.

aldehydo-N-acetyl-D-glucosamine is produced from 3-(4-deoxy-beta-D-gluc-4-enosyluronic acid)-N-acetyl-D-glucosamine [PMID 3468507, 3924735, 3987656]; N,N'-diacetylchitobiose [PMID 758959, 2423070, 6219664, 10481922]; aldehydo-N-acetyl-D-mannosamine [PMID 9990133, 11726282, 12499362, 21073341]; alpha-D-Manp-(1->4)-beta-D-GlcpNAc [PMID 9384606]; chitin [PMID 11085997].
aldehydo-N-acetyl-D-glucosamine is used to produce N-acetyl-D-glucosamine 6-phosphate(2-) [PMID 10824116, 17010375, 21073341]; aldehydo-N-acetyl-D-mannosamine [PMID 12499362].